Relations of Homo sapiens NT5M in Recon X, through Pathway Commons
These relations were computed from reaction records, so a cited paper may support only one of the underlying steps.

NT5M catalyses a step that follows the step catalysed by DUT [PMID 8631816, 9070952, 10899995, 12799180]; ENPP1 [PMID 692402, 6778226]; ENTPD1 [PMID 692402, 6778226, 8955160, 9676430]; ENTPD2 [PMID 692402, 6778226, 8955160, 9676430]; ENTPD3 [PMID 692402, 6778226, 8955160, 9676430]; ENTPD5 [PMID 692402, 6778226, 8955160, 9676430]; ENTPD6 [PMID 692402, 6778226, 8955160, 9676430]; SLC29A2 [PMID 692402, 6778226, 12006583, 12838422]; TK2 [PMID 10899995, 11812127].
NT5M catalyses a step that precedes the step catalysed by SLC29A1 [PMID 10722669, 10899995, 12838422, 14607828]; SLC29A2 [PMID 692402, 6778226, 12006583, 12838422]; TK2 [PMID 10899995, 11812127].
NT5M controls consumption of 5-O-phosphonato-alpha-D-ribofuranosyl diphosphate(5-) [PMID 692402, 6778226]; adenine [PMID 692402, 6778226]; adenosine 5'-monophosphate [PMID 692402, 6778226]; dTMP [PMID 10899995]; dUMP(2-) [PMID 10899995, 12124385, 12352955]; uridine 5'-monophosphate(2-) [PMID 10899995, 12124385, 12352955].
NT5M controls production of 2'-deoxyuridine [PMID 10899995, 12124385, 12352955]; 5-O-phosphonato-alpha-D-ribofuranosyl diphosphate(5-) [PMID 692402, 6778226]; adenine [PMID 692402, 6778226]; adenosine 5'-monophosphate [PMID 692402, 6778226]; thymidine [PMID 10899995, 12124385, 12352955]; uridine [PMID 10899995, 12124385, 12352955].